Causal activity model. Organism: Saccharomyces cerevisiae S288C.

1. transmembrane protein transporter activity, enabled by GET2 [PMID 36640319]
   occurs in: endoplasmic reticulum membrane [PMID 36640319]
   part of: establishment of protein localization to endoplasmic reticulum membrane [PMID 36640319]

Gene products: GET2

Model: enabled by GET2 Scer